Target: TMEFF1
Organism: Homo sapiens
Identifier: Q8IYR6
Protein name: Tomoregulin-1

Regulation collected from pathway and interaction resources:
- AR (Androgen receptor) regulates transcription of TMEFF1 [HTRIdb; PMID 20610535]

Intercellular roles and location: cell surface, extracellular, plasma membrane, plasma membrane transmembrane, receptor, transmembrane